5-10-METHENYL-THF-GLU-N (cpd36977) in ModelSEED biochemistry

formula C20H20N7O5R, charge 0; SMILES *C(=O)CC[C@H](NC(=O)c1ccc(N2C=[N+]3c4c(nc(N)[nH]c4=O)NC[C@@H]3C2)cc1)C(=O)[O-]

Synonyms: a 5,10-methenyl-THF; a 5,10-methenyltetrahydrofolate

MetaCyc 5-10-METHENYL-THF-GLU-N

Formed in:
- ATP + N5-Formyl-THF-Glu-N <=> ADP + Phosphate + 5-10-METHENYL-THF-GLU-N (rxn40763, EC 6.3.3.2)
- NAD + METHYLENE-THF-GLU-N <=> NADH + 5-10-METHENYL-THF-GLU-N (rxn46986, EC 1.5.1.15)
- NADP + METHYLENE-THF-GLU-N <=> NADPH + 5-10-METHENYL-THF-GLU-N (rxn47599, EC 1.5.1.5)
- 2 H+ + 5-Formiminotetrahydrofolate <=> NH3 + 5-10-METHENYL-THF-GLU-N (rxn48027, EC 4.3.1.4)
Consumed in:
- H2O + 5-10-METHENYL-THF-GLU-N <=> H+ + N5-Formyl-THF-Glu-N (rxn41948)
- H2O + 5-10-METHENYL-THF-GLU-N <=> H+ + FORMYL-THF-GLU-N (rxn46254, EC 3.5.4.9)